Pathway: AMP biosynthesis via de novo pathway
Organism: Babesia bovis

Class: Purine metabolism

Sub-pathway: AMP from IMP
Step 1 of 2: Adenylosuccinate synthetase, gene BBOV_II004950, UniProt A7AU38, EC 6.3.4.4
  IMP + L-aspartate + GTP = N(6)-(1,2-dicarboxyethyl)-AMP + GDP + phosphate + 2 H(+) [RHEA:15753]
  Cofactors: Mg(2+)
  Location: Cytoplasm
  Function: Plays an important role in the salvage pathway for purine nucleotide biosynthesis. Catalyzes the first committed step in the biosynthesis of AMP from IMP (By similarity).
  Evidence for the pathway: by sequence model
